The regulatory network of lipid accumulation with significant characteristics
Global transcriptome analysis identifies differentially expressed genes related to lipid metabolism in Wagyu and Holstein cattle. Wanlong Huang, et al. Sci Rep. 2017;7:5278. PMC5509646, F6

The regulatory network of lipid accumulation with significant characteristics in Wagyu cattle. The regulatory network comprised PPAR signaling pathway, fatty acid metabolism and MAPK signaling pathway in which PPAR signaling pathway and fatty acid metabolism were significant enrichment. The red oblongs represent the up-regulated genes in subcutaneous fat of Wagyu cattle. The blue oblongs represent the undifferentiated genes. SREBF1 and INSIG1 were reported as the target genes of PPARγ in previous researches. The critical part of those pathways and key genes involved were showed in the regulatory network. Those pathways drawn is mainly referred to the KEGG database (www.kegg.jp/kegg/pathway.html)–.

Automatic matches of the figure's words to Homo sapiens gene names (unchecked): CD36, FABP4, PLIN2, RRAS2, MRAS, FGF1
Automatic matches of the figure's words to Mus musculus gene names (unchecked): Cd36, Fabp4, Plin2, Rras2, Mras, Fgf1
